Pathway figure: Proposed mechanisms of the reduced activation of G3139 in RIT-INPs
Paper: Targeted nanoparticle delivery overcomes off-target immunostimulatory effects of oligonucleotides and improves therapeutic efficacy in chronic lymphocytic leukemia. Bo Yu, et al. Blood. 2013 Jan 3;121(1):136-147. PMC3538326, F7
Automatic matches of the figure's words to Homo sapiens gene names (unchecked): TLR9, IL6, CD40, CD80, CD86, BCL2, MCL1
Automatic matches of the figure's words to Mus musculus gene names (unchecked): Tlr9, Il6, Cd40, Cd80, Cd86, Bcl2, Bc1, Mcl1

Caption: Proposed mechanisms of the reduced activation of G3139 in RIT-INPs. The recognition of G3139 by TLR9 mainly in late endosomes activates NF-κB pathway due to the CpG motifs in the G3139 sequence, thereby up-regulating its downstream target antiapoptotic proteins and inducing cytokine release. We present a new strategy of using INPs to control endosomal compartmentalization of ONs using the preserved signaling from antibodies on INPs. The early endosomal retention of liposomal nanoparticles and the cross-linking effect of rituximab lead to the reduced activation of G3139 in RIT-INPs, thus enhancing their gene-silencing effects in leukemic cells in vitro and in vivo.
